Pathway figure: ERK/MAPK signaling pathway in liver metastasis of colorectal cancer
Paper: PEA15 promotes liver metastasis of colorectal cancer by upregulating the ERK/MAPK signaling pathway. Bo Tang, et al. Oncol Rep. 2019 Jan;41(1):43-56. PMC6278416, F11
Text mining of the figure suggests these Homo sapiens genes: GRB2, MAP2K6, PEA15, PLD1, FLNB, PRKX

Caption: Schematic diagram of the ERK/MAPK signaling pathway in liver metastasis of colorectal cancer regulating by PEA15.
